Organism: Mycobacteroides abscessus (strain ATCC 19977 / DSM 44196 / CCUG 20993 / CIP 104536 / JCM 13569 / NCTC 13031 / TMC 1543 / L948) (Mycobacterium abscessus)

Member: Proteasome-associated ATPase, gene mpa (MAB_2162), UniProt B1MAH2
  Function: ATPase which is responsible for recognizing, binding, unfolding and translocation of pupylated proteins into the bacterial 20S proteasome core particle. May be essential for opening the gate of the 20S proteasome via an interaction with its C-terminus, thereby allowing substrate entry and access to the site of proteolysis. Thus, the C-termini of the proteasomal ATPase may function like a 'key in a lock' to induce gate opening and therefore regulate proteolysis.
  Evidence for the pathway: by sequence model
Member: Pup--protein ligase, gene pafA (MAB_2183), UniProt B1MAJ3, EC 6.3.1.19
  ATP + [prokaryotic ubiquitin-like protein]-L-glutamate + [protein]-L-lysine = ADP + phosphate + N(6)-([prokaryotic ubiquitin-like protein]-gamma-L-glutamyl)-[protein]-L-lysine.
  Function: Catalyzes the covalent attachment of the prokaryotic ubiquitin-like protein modifier Pup to the proteasomal substrate proteins, thereby targeting them for proteasomal degradation. This tagging system is termed pupylation. The ligation reaction involves the side-chain carboxylate of the C-terminal glutamate of Pup and the side-chain amino group of a substrate lysine.
  Evidence for the pathway: by sequence model
Member: Proteasome subunit alpha, gene prcA (MAB_2173), UniProt B1MAI3
  Regulation: The formation of the proteasomal ATPase ARC-20S proteasome complex, likely via the docking of the C-termini of ARC into the intersubunit pockets in the alpha-rings, may trigger opening of the gate for substrate entry. Interconversion between the open-gate and close-gate conformations leads to a dynamic regulation of the 20S proteasome proteolysis activity.
  Location: Cytoplasm
  Function: Component of the proteasome core, a large protease complex with broad specificity involved in protein degradation.
  Evidence for the pathway: by sequence model
Member: Proteasome subunit beta, gene prcB (MAB_2172), UniProt B1MAI2, EC 3.4.25.1
  Cleavage of peptide bonds with very broad specificity.
  Regulation: The formation of the proteasomal ATPase ARC-20S proteasome complex, likely via the docking of the C-termini of ARC into the intersubunit pockets in the alpha-rings, may trigger opening of the gate for substrate entry. Interconversion between the open-gate and close-gate conformations leads to a dynamic regulation of the 20S proteasome proteolysis activity.
  Location: Cytoplasm
  Evidence for the pathway: by sequence model
Member: Prokaryotic ubiquitin-like protein Pup, gene pup (MAB_2171), UniProt B1MAI1
  Function: Protein modifier that is covalently attached to lysine residues of substrate proteins, thereby targeting them for proteasomal degradation. The tagging system is termed pupylation.
  Evidence for the pathway: by sequence model

Pathway: proteasomal Pup-dependent pathway (protein degradation) in Mycobacteroides abscessus (strain ATCC 19977 / DSM 44196 / CCUG 20993 / CIP 104536 / JCM 13569 / NCTC 13031 / TMC 1543 / L948) (Mycobacterium abscessus).
